WRKY transcription factor group IIe
KEGG ortholog K28583
Symbol: WRKY_IIe

## Genes in model organisms
Arabidopsis thaliana (thale cress): WRKY65, WRKY14, WRKY35, WRKY69, WRKY27
Oryza sativa japonica (Japanese rice): 4324426, 4324624, 4330420, 4334831, 4336850, 4349514, 9270274
